Regulon: HTCS_Rgu-2 regulon
Organism: Bacteroides plebeius DSM 17135
Source: RegPrecise 3
Regulator type: Transcription factor
Regulation mode: activator
Size: 12 genes in 6 operons
Method: comparative genomics reconstruction; positions are relative to the first gene's start codon
Biological process: Rhamnogalacturonides utilization
Regulator family: [Other]
Regulator locus tag: BACPLE_03129
Regulog: HTCS_Rgu-2 - Bacteroidaceae

Regulated operons:
- ramA. Site: CGTACAAAAATCCA-(6)-TGTACATTCCTATA at -136 (score 8). Genes: ramA (BACPLE_03595): Predicted alpha-L-rhamnosidase.
- pehX4. Site: TGTACAAAAAGACA-(6)-TGCATGATTCTCTA at -150 (score 8.7). Genes: pehX4 (BACPLE_03588): Polygalacturonase (EC 3.2.1.15 ).
- BT4147-pehX2-BT4175-rhiN3. Site: TGTATGATAATCGA-(6)-TGTATAATAATCCA at -96 (score 8.6). Genes: BT4147 (BACPLE_00253): Conserved hypothetical protein; pehX2 (BACPLE_00254): Predicted endopolygalacturonase; BT4175 (BACPLE_00255): Predicted beta-galactosidase, PL11 family; rhiN3 (BACPLE_00256): Rhamnogalacturonyl hydrolase (EC 3.2.1.172).
- BT4172. Site: TATACAAATTTACA-(6)-TGTACAATACTCCA at -92 (score 9.7). Genes: BT4172 (BACPLE_00251): Conserved hypothetical protein.
- bguA. Site: TACACAATATTCCA-(6)-TGAAGAATTATCGA at -96 (score 8.5). Genes: bguA (BACPLE_00503): Beta-glucuronidase (EC 3.2.1.31).
- rhaH-rhaU-BACPLE_03130-HTCS_Rgu-2. Site: TGTACAAAAGCACA-(6)-TGTACGATATTCCA at -93 (score 8.9). Genes: rhaH (BACPLE_03132): Rhamnogalacturonyl hydrolase; rhaU (BACPLE_03131): L-rhamnose mutarotase; BACPLE_03130: Hypothetical protein; HTCS_Rgu-2 (BACPLE_03129): Rhamnogalacturonan utilization hybrid two-component system, HTH AraC family.
